MNXR195447: 3-hydroxyadipyl-CoA dehydrogenase

Reaction: 3-oxoadipyl-CoA (MNXM1105939) + H2 (MNXM1108018) = (3S)-3-hydroxyadipyl-CoA (MNXM1363951)
Mass and charge balanced.
Compounds:
- 3-oxoadipyl-CoA (MNXM1105939; chebi:57348), C27H37N7O20P3S, charge -5, SMILES CC(C)(COP(=O)([O-])OP(=O)([O-])OC[C@H]1O[C@@H](N2C=NC3=C2N=CN=C3N)[C@H](O)[C@@H]1OP(=O)([O-])[O-])[C@@H](O)C(=O)NCCC(=O)NCCSC(=O)CC(=O)CCC(=O)[O-]
- H2 (MNXM1108018; chebi:18276), H2, charge 0, SMILES [H][H]
- (3S)-3-hydroxyadipyl-CoA (MNXM1363951; chebi:132183), C27H39N7O20P3S, charge -5, SMILES CC(C)(COP(=O)([O-])OP(=O)([O-])OC[C@H]1O[C@@H](N2C=NC3=C2N=CN=C3N)[C@H](O)[C@@H]1OP(=O)([O-])[O-])[C@@H](O)C(=O)NCCC(=O)NCCSC(=O)C[C@@H](O)CCC(=O)[O-]

The same reaction in each source database:
- ModelSEED rxn12773 (3-hydroxyadipyl-CoA dehydrogenase; HADPCOADH): (3S)-3-Hydroxyadipyl-CoA = 3-Oxoadipyl-CoA + H2
